Possible Homo sapiens genes, matched automatically to the figure's text: FZD4, NMUR1, LPAR3, LGR6, MRGPRX3, MRGPRX4, GPR151, OXER1, GPRC6A, MRGPRX1, VN1R17P, GPR166P, GRM1, GRM2, GRM3, GRM4, GRM5, GRM6, GRM7, GRM8, CASR, GABBR1, GABBR2, GPR156, GPR158, GPR179, GPRC5A, GPRC5B, GPRC5C, GPRC5D, GRK1, GRK4, GRK5, GRK6, GRK7, GRK2, GRK3, PRKAR1A, PRKAR1B, PRKAR2A, PRKAR2B, PRKACA, PRKACB, PRKACG, PRRT2, PRKCA, PRKCB, PRKCD, PRKCE, PRKCG, PRKCH, PRKCI, PRKCQ, PRKCZ, PRKD3, PITX2, CATSPER1, CATSPER2, CATSPER3, CATSPER4, CATSPERB, CATSPERD, CATSPERG, ITPR1, ITPR2, ITPR3, RYR1, RYR2, RYR3, TPCN1, TPCN2, CACNA1A, CACNA1B, CACNA1C, CACNA1D, CACNA1E, CACNA1F, CACNA1G, CACNA1H, CACNA1I, CACNA1S, CACNA2D1, CACNA2D2, CACNA2D3, CACNA2D4, CACNB1, CACNB2, CACNB3, CACNB4, CACNG1, CACNG2, CACNG3, CACNG4, CACNG5, CACNG6, CACNG7, CACNG8

Caption: A Key components of the GPCR signaling pathway. Dashed lines mark canonical GPCR pathways, though they have not been verified yet in the AWA neuron.B An analogous circuit topology that recapitulates the main signaling events related to calcium dynamics. Note that S (TRPV and VGCC) depicts a self‐amplifying module to generate the pulsatile activity. Symbols next to arrows mark the relevant constant in the model's equations. Blue arrows indicate activation, and red lines mark inhibition.
Paper: A negative feedback loop in the GPCR pathway underlies efficient coding of external stimuli. Rotem Ruach, et al. Mol Syst Biol. 2022 Sep;18(9):e10514. PMC9476886, F1
Pathway figure: Illustration of the core GPCR signaling pathway and the analogous model
